Relations of Homo sapiens FLNA in PhosphoSitePlus, through Pathway Commons

FLNA has its phosphorylation controlled by AKT1 [PMID 10775444, 12198493, 15024089, 15228085, 16442073, 18088087 and 55 more]; CAMK2A [PMID 11290523, 21712546, 27281782]; CDK1 [PMID 15302935, 16565220, 16964243, 17408621, 17446864, 17924679 and 60 more]; CDK4 [PMID 10775444, 12198493, 15024089, 15228085, 15302935, 16442073 and 72 more]; CDK6 [PMID 10775444, 12198493, 15024089, 15228085, 15302935, 16442073 and 72 more]; MAP3K7 [PMID 23312004, 25159151, 27251275, 27482120]; PAK1 [PMID 10775444, 12198493, 15024089, 15228085, 16442073, 18088087 and 55 more]; PRKACA [PMID 10775444, 12198493, 15024089, 15228085, 16442073, 18088087 and 55 more]; RPS6KA1 [PMID 10775444, 12198493, 15024089, 15228085, 16442073, 18088087 and 55 more].
FLNA has its state changed by AKT1 [PMID 10775444, 12198493, 15024089, 15228085, 16442073, 18088087 and 55 more]; PAK1 [PMID 10775444, 12198493, 15024089, 15228085, 16442073, 18088087 and 55 more].